# LU_MIR161

Organism: Arabidopsis thaliana
Source: PlantGSEA

Putative target of miR161 according to Lu et al. Elucidation of the small RNA component of the transcriptome. Science 309: 1567-1569, 2005.

Genes (16):
AT1G64580, AT1G63630, AT5G41170, AT1G63150, AT1G63230, AT5G16640, AT1G62910, AT1G63330, NG1, AT1G63400, AT1G63130, AT1G63080, RPF3, RPF2, AT1G62590, AT1G06580

Collection: other
